Relations of Homo sapiens PBX4 in Comparative Toxicogenomics Database, through Pathway Commons
This database curates links between chemicals and genes. Its gene-to-gene pairs are inferred by rule, often only because both genes are linked to the same chemical, so the cited papers may not show a direct effect.

PBX4 has its expression controlled by PPARA [PMID 19710929].
PBX4 is affected by 8-Br-cAMP [PMID 22079614]; Arsenic [PMID 25304211]; N(alpha)-methyl-L-tryptophan [PMID 31054353]; S-(1,2-dichlorovinyl)-L-cysteine [PMID 35811015]; acrylamide [PMID 32763439]; aflatoxin B1 [PMID 30157460]; aristolochic acid A [PMID 33212167]; benzo[a]pyrene [PMID 27901495]; bisphenol A [PMID 31601247]; butanal [PMID 26079696]; hydrogen peroxide [PMID 20044591]; lipopolysaccharide [PMID 35811015]; methyl methanesulfonate [PMID 23649840]; pirinixic acid [PMID 19710929]; propanal [PMID 26079696]; temozolomide [PMID 31758290]; titanium dioxide [PMID 34973136].